MNXR194179: reaction in the MetaNetX namespace

Reaction: (4R)-hydroxysphinganine (MNXM1104918) + hexadecanoyl-CoA (MNXM1106160) = H(+) (MNXM1) + CoA (MNXM727276) + N-hexadecanoyl-(4R)-hydroxysphinganine (MNXM736503)
Mass and charge balanced.

The same reaction in each source database:
- Rhea 64008: (4R)-hydroxysphinganine + hexadecanoyl-CoA = N-hexadecanoyl-(4R)-hydroxysphinganine + CoA + H(+)
